red_cells_and_viscosity_model (CellML model, repository biosimulations/biosimulations-physiome)

The red cell volume is considered to be controlled by two principal factors that control the production of erythropoietin: (1) the arterial blood oxygen saturation (OSA) and renal function as determined by renal blood flow (RFN), and (2) the fraction (REK) of the renal mass that is functional.
Encapsulation grouping component containing all the components in the Red Cells and Viscosity Model. The inputs and outputs of the Red Cells and Viscosity Model must be passed by this component.
Containment grouping component for "hematocrit_fraction", "viscosity_due_to_RBCs" and "blood_viscosity".
RC6: Calculation of blood volume (VB) by adding the volume of the red blood cells (VRC) to the plasma volume (VP). RC7: The fraction of the blood that is composed of red blood cells (HM1) is equal to the volume of red blood cells (VRC) divided by the blood volume (VB). RC8: The hematocrit (HM) equals the fraction of the blood that is red cells (HM1) times 100.
RC6: Calculation of blood volume (VB) by adding the volume of the red blood cells (VRC) to the plasma volume (VP).
RC7: The fraction of the blood that is composed of red blood cells (HM1) is equal to the volume of red blood cells (VRC) divided by the blood volume (VB).

Component hematocrit_fraction
  VB = VP + VRC
  HM1 = VRC / VB
  HM = 100 * HM1
Component viscosity_due_to_RBCs
  VIE = HM / ((HMK - HM) * HKM)
Component blood_viscosity
  VIB = VIE + 1.5
  VIM = 0.3333 * VIB
Component oxygen_stimulation
  PO2AM1 = {80 if PO2AMB > 80; otherwise PO2AMB}
  HM3 = (PO2AM1 - 40) * HM
  HM4 = PO2AMB - 40
  HM5 = {0 if HM3 + HM4 < 0; otherwise HM3 + HM4}
  HM7 = HM6 - HM5
Component RBC_production
  RC1 = {0 if HM7 * HM8 * REK + 5e-06 < 0; otherwise HM7 * HM8 * REK + 5e-06}
Component RBC_destruction
  RC2 = VRC * RKC * VIM
Component RBC_volume
  values: VRC = VRC_init litre
  RCD = RC1 - RC2 + TRRBC
  d(VRC)/dtime = RCD